naphthazarin
Rattus norvegicus, Comparative Toxicogenomics Database, MeSH C005503

Naphthazarin results in decreased activity of protein:
- Dhodh (PMID 10658902)
